Enzyme: alkaline phosphatase
EC 3.1.3.1
Class: Hydrolases > Acting on ester bonds > Phosphoric-monoester hydrolases
Systematic name: phosphate-monoester phosphohydrolase (alkaline optimum)
Also called: alkaline phosphomonoesterase; phosphomonoesterase; glycerophosphatase; alkaline phosphohydrolase; alkaline phenyl phosphatase; orthophosphoric-monoester phosphohydrolase (alkaline optimum)

Reaction:
a phosphate monoester + H2O = an alcohol + phosphate

Reactions in KEGG:
Glycerone phosphate + H2O <=> Glycerone + Orthophosphate (R01010)
7,8-Dihydroneopterin 3'-triphosphate + 3 H2O <=> 7,8-Dihydroneopterin + 3 Orthophosphate (R04620)
Orthophosphoric monoester + H2O <=> Alcohol + Orthophosphate (R00626)
Thiamin monophosphate + H2O <=> Thiamine + Orthophosphate (R02135)
4-Nitrophenyl phosphate + H2O <=> 4-Nitrophenol + Orthophosphate (R03024)

Substrates:
phosphate monoester; H2O

Products:
alcohol; phosphate

Pathways:
Thiamine metabolism (map00730)
Folate biosynthesis (map00790)
Metabolic pathways (map01100)

Comment:
Wide specificity. Also catalyses transphosphorylations. The human placental enzyme is a zinc protein. Some enzymes hydrolyse diphosphate (cf. EC 3.6.1.1 inorganic diphosphatase)

Orthologs:
alkaline phosphatase D (phoD, K01113): Arabidopsis AT5G42370
alkaline phosphatase (ALP, phoA, K01077): human ALPI, ALPL, ALPP, ALPG; budding yeast PHO8; E. coli phoA

History:
EC 3.1.3.1 created 1961

References:
ENGSTROM L. Studies on calf-intestinal alkaline phosphatase. I. Chromatographic purification, microheterogeneity and some other properties of the purified enzyme. Biochim Biophys Acta 52:36-48 (1961) PMID:13890304
Harkness DR. Studies on human placental alkaline phosphatase. II. Kinetic properties and studies on the apoenzyme. Arch Biochem Biophys 126:513-23 (1968) PMID:4970479
MALAMY MH and HORECKER BL. PURIFICATION AND CRYSTALLIZATION OF THE ALKALINE PHOSPHATASE OF ESCHERICHIA COLI. Biochemistry 3:1893-7 (1964) PMID:14269306
MORTON RK. Alkaline phosphatase of milk. 2. Purification of the enzyme. Biochem J 55:795-800 (1953) PMID:13115375
Stadtman TC. Alkaline phosphatases. In: Boyer PD, Lardy H, Myrback K (eds). The Enzymes. 2nd ed. Vol. 5. New York: Academic Press; 1961. p. 55-71.
